GAA deficiency
KEGG variant 2548v1, Homo sapiens
Type: Loss of function
Gene: GAA  alpha glucosidase

Variations:
mutations; OmimVar: 606800

Networks:
Glycogen metabolism (nt06017)

Diseases:
Glycogen storage disease type II (H01940)

Drugs that target it:
Alglucosidase alfa: D03207<JP/US>
Avalglucosidase alfa: D11744<JP/US>
Cipaglucosidase alfa: D11798<JP/US>

References:
Labrousse P et al. Genetic heterozygosity and pseudodeficiency in the Pompe disease newborn screening pilot program. Mol Genet Metab 99:379-83 (2010) PMID:20080426
